Pathway figure: Schematic showing that MYDGF plays a protective role in atherosclerosis via MAP4K4/NFKB signaling pathway
Paper: Myeloid-derived growth factor inhibits inflammation and alleviates endothelial injury and atherosclerosis in mice. Biying Meng, et al. Sci Adv. 2021 May;7(21):eabe6903. PMC8139583, F7

Caption: Schematic showing that MYDGF plays a protective role in atherosclerosis via MAP4K4/NF-κB signaling pathway.
